Proposed pathway for the assimilation of NH3
Proteomic and Transcriptomic Analyses of “Candidatus Pelagibacter ubique” Describe the First PII-Independent Response to Nitrogen Limitation in a Free-Living Alphaproteobacterium. Daniel P. Smith, et al. mBio. 2013 Nov-Dec;4(6):e00133-12. PMC3870248, F3

Proposed pathway for the assimilation of NH3. Labeled genes were detected at higher protein abundances under nitrogen-limiting stationary phase, compared to nitrogen-replete stationary phase (quantified in ).

Automatic matches of the figure's words to Homo sapiens gene names (unchecked): TCF23
